# SAR1B
Organism: Homo sapiens

Complexes listed under this subunit:
1. SAR1B x2 [PDB; PDB:8e0a, PDB:8e0b]
2. HT_DM_Cluster88: SOD2, ZC4H2, SAR1A, ACOT9, SAR1B [Compleat; PMID 22036573]